MNXR160748: Phosphatidyl inositol 4-kinase(C18:0,C18:1)

Reaction: 1-Phosphatidyl-1D-myo-inositol4-phosphate(plasmodium,C18:0,C18:1) + ADP = Phosphatidyl inositol(plasmodium,C18:0,C18:1) + ATP
Not balanced or not checked.
Compounds:
- 1-Phosphatidyl-1D-myo-inositol4-phosphate(plasmodium,C18:0,C18:1) (MNXM1093681; biggM:pail4p_pf_18_0_18_1)
- ADP (MNXM40333; chebi:456216), C10H12N5O10P2, charge -3, SMILES NC1=NC=NC2=C1N=CN2[C@@H]1O[C@H](COP(=O)([O-])OP(=O)([O-])[O-])[C@@H](O)[C@H]1O
- Phosphatidyl inositol(plasmodium,C18:0,C18:1) (MNXM1093686; biggM:pail_pf_18_0_18_1)
- ATP (MNXM3; chebi:30616), C10H12N5O13P3, charge -4, SMILES NC1=NC=NC2=C1N=CN2[C@@H]1O[C@H](COP(=O)([O-])OP(=O)([O-])OP(=O)([O-])[O-])[C@@H](O)[C@H]1O

The same reaction in each source database:
- BiGG PIK4_18_0_18_3 (Phosphatidyl inositol 4-kinase(C18:0,C18:1)): ADP C10H12N5O10P2 + H+ + 1-Phosphatidyl-1D-myo-inositol4-phosphate(plasmodium,C18:0,C18:1) = ATP C10H12N5O13P3 + Phosphatidyl inositol(plasmodium,C18:0,C18:1)
